Danazol
Homo sapiens, Comparative Toxicogenomics Database, MeSH D003613

Danazol results in decreased activity of protein:
- ABCB11 (PMID 23956101)
- CYP1A1 (PMID 33814510)
- CYP2J2 (PMID 29689254)
- HSD11B2 (PMID 22273746)
- STS (PMID 11600235)

Danazol results in increased expression of protein:
- C3, CFB, SERPING1 (PMID 4014294)
- CDKN1A (PMID 27358234)

Danazol results in decreased expression of mRNA:
- ACE2 (PMID 32808185)

Danazol results in increased activity of protein:
- AR (PMID 21543282)

Danazol results in increased expression of mRNA:
- TMPRSS2 (PMID 32808185)

Interactions in context:
- Danazol binds to and results in decreased activity of AR protein (PMID 25752796)
- Danazol binds to and results in increased activity of AR protein (PMID 12730620, 25752796)
- Danazol inhibits the reaction [[Estradiol co-treated with TNF protein] results in increased expression of CXCL8 mRNA] (PMID 15866594)
- Danazol inhibits the reaction [[Estradiol co-treated with TNF protein] results in increased expression of CXCL8 protein] (PMID 15866594)
- Danazol binds to and results in increased activity of ESR1 protein (PMID 25752796)
- Danazol inhibits the reaction [HSD11B2 protein results in decreased activity of Glucocorticoids] (PMID 22273746)
- Danazol inhibits the reaction [[Estradiol co-treated with TNF protein] results in increased activity of NFKB1 protein] (PMID 15866594)
- Danazol binds to and results in decreased activity of PGR protein (PMID 25752796)
- Danazol binds to and results in increased activity of PGR protein (PMID 25752796)
- Danazol inhibits the reaction [Penicillamine results in increased expression of PRL] (PMID 4087275)

Effects on cell and tissue processes:
- Danazol promotes the reaction [FAS affects apoptotic process], in Endometrium, Epithelium, Cells, Cultured (PMID 19148548)
- Danazol results in increased negative regulation of cell population proliferation, in HEK293 Cells (PMID 29555536)
- Danazol results in decreased xenobiotic metabolic process, in Myocytes, Cardiac, Cell Line (PMID 24021950)
- [Danazol results in decreased xenobiotic metabolic process] which results in decreased hydroxylation of Terfenadine, in Myocytes, Cardiac, Cell Line (PMID 24021950)
